Organism: Mus musculus
Source: CORUM
Purification: coimmunoprecipitation; two hybrid; pull down
Reference: PMID 19273592

Subunits (2):
- Wwtr1 (WW domain containing transcription regulator 1): WW domain-containing transcription regulator protein 1
- Glis3 (GLIS family zinc finger 3): Zinc finger protein GLIS3

Complex: Glis3-Wwtr1 complex
Synonyms: Glis3-Taz complex
Functions: cilium; transcription, DNA-templated
